Organism: Homo sapiens
Source: CORUM
Cell line: U2OS cells
Purification: coimmunoprecipitation; cross-linking study
Reference: PMID 22029531

Subunits (1):
- SLC10A1 (solute carrier family 10 member 1): Hepatic sodium/bile acid cotransporter; 2 copies

Complex: SLC10A1 homodimer
SLC10A homodimer is a significant carrier of conjugated bile salts from the bloodstream into the hepatocyte.
Functions: bile acid:sodium symporter activity; bile acid and bile salt transport; bile acid signaling pathway; regulation of bile acid secretion
Drugs: Bulevirtide is a lipopeptide antiviral agent, which binds to to the protein sodium/bile acid and sulphated solute cotransporter 1 SLC10A1 (PMID:18297057, PMID:20007265).
